# The Lysosomal Protein Import (LPI) Family (TC 9.A.16)

Transporter Classification Database family. Class 9: Incompletely Characterized Transport Systems; subclass 9.A: Recognized transporters of unknown biochemical mechanism.

Lysosomes take up and degrade proteins by several endocytic pathways. Additionally, they take up cytosolic proteins for degradation in a process termed chaperone-mediated autophagy. Substrate proteins contain a targeting sequence related to KFERQ. Hsc70 and cochaperones stimulate, at least in part, by unfolding the substrate prior to transport. Chaperones in the lysosomal lumen are also required for uniport. The receptor at the cytoplasmic surface is 'lysosome-associated membrane protein 2a' (lamp2a) (Cuervo and Dice 2000). Levels of lamp2a are regulated proportionally to the activity of the pathway. Although the translocon has not been identified, lamp2a may form the channel. It multimerizes into tetramers, octamers and higher oligomers and might insert into the membrane. The native preprotein is predicted to have 2 TMSs, one at the N-terminus and one at the C-terminus. The energy source is not known, but ATP-dependent chaperones have been implicated in the process. Other constituents are not known. LAMP1 and 2 stabilize TAPL (ABCB9; TC# 3.A.1.209.2) (Majeski and Dice 2004). May play a role in Parkinson disease (Gan-Or et al. 2015).

In addition, binding of the cardiac hormone, atrial natriuretic peptide (ANP), to transmembrane guanylyl cyclase/natriuretic peptide receptor-A (GC-A/NPRA), also called LAMP1 (9.A.16.1.1) produces the intracellular second messenger cGMP in target cells. A conserved FQQI motif in the protein is essential for the internalization and subcellular trafficking of NPRA during hormone signaling in intact murine mesagial cells (Mani et al. 2016). Lamp1 mediates lipid transport, but is dispensable for autophagy in Drosophila (Chaudhry et al. 2022). The acidic pH of lysosomes is critical for catabolism in eukaryotic cells and is altered in neurodegenerative disease including Alzheimers and Parkinsons diseases. Reports using Drosophila and mammalian cell culture systems have identified novel roles for LAMPs (Handy et al. 2024).

The overall transport reactions reported to be catalyzed by the lamp2a complex are:

Unfolded protein (cytoplasm) → Unfolded protein (lysosomal lumen)

Lipid (cytoplasm) → Lipid (lysosome)